Relations of Homo sapiens RRM2B in Comparative Toxicogenomics Database, through Pathway Commons
This database curates links between chemicals and genes. Its gene-to-gene pairs are inferred by rule, often only because both genes are linked to the same chemical, so the cited papers may not show a direct effect.

RRM2B has its expression controlled by ATR [PMID 26921499]; CHEK2 [PMID 26921499]; E2F1 [PMID 26921499]; E2F3 [PMID 26921499]; ERCC4 [PMID 29462690]; KDM8 [PMID 26025680]; NOG [PMID 27188386]; TP53 [PMID 10716435, 15016801, 17486094, 17719542, 19010910, 19439913 and 2 more].
RRM2B has its state changed by ABCB1 [PMID 15861398, 26025680]; ABCG2 [PMID 19232821, 26025680]; AKR1B1 [PMID 26025680, 37257577]; AQP7 [PMID 11972053, 32406909]; AQP9 [PMID 11972053, 19341753, 32406909]; AS3MT [PMID 28537708, 32406909]; CTSL [PMID 23968587, 32406909]; GSTO1 [PMID 16930657, 32406909]; PNP [PMID 12928150, 19248796, 32406909]; SLC22A4 [PMID 26025680, 37453608]; SLC22A5 [PMID 26025680, 37453608]; SLC29A4 [PMID 26025680, 37453608]; SLC9A1 [PMID 26025680]; SLCO1B1 [PMID 16479312, 32406909].
RRM2B is affected by (-)-demecolcine [PMID 23649840]; 17beta-estradiol [PMID 36581016]; 2,4-diaminotoluene [PMID 21704725]; 2-acetamidofluorene [PMID 21704725]; 3-methyl-3H-imidazo[4,5-f]quinolin-2-amine [PMID 21704725]; 4,4'-sulfonyldiphenol [PMID 31601247]; 5-aza-2'-deoxycytidine [PMID 19010910]; 5-azacytidine [PMID 19010910]; 5-fluorouracil [PMID 16557594, 21704725]; 7,12-dimethyltetraphene [PMID 21704725]; Copper [PMID 30911355]; Delta(9)-tetrahydrocannabinol [PMID 29691375]; FR900359 [PMID 37730182]; Lactic Acid [PMID 30851411]; N,N,N',N'-tetrakis(2-pyridylmethyl)ethylenediamine [PMID 33645215]; N-ethyl-N-nitrosourea [PMID 21704725]; N-methyl-N'-nitro-N-nitrosoguanidine [PMID 21704725, 26921499]; N-nitrosodimethylamine [PMID 21704725]; PhIP [PMID 21704725]; Resveratrol [PMID 15767336, 23557933, 26341291]; adefovir pivoxil [PMID 25596134]; aflatoxin B1 [PMID 19770486, 20106945, 21632981, 21641981, 21704725, 22100608 and 2 more]; antimycin A [PMID 33512557]; arsenite(3-) [PMID 32406909]; benzo[a]pyrene [PMID 20064835, 20106945, 21632981, 21704725, 21873647, 22316170 and 2 more].
RRM2B is affected by benzo[a]pyrene diol epoxide I [PMID 20382639, 28593498]; bis(2-chloroethyl) sulfide [PMID 25102026]; bisphenol A [PMID 33376534, 37567409]; bisphenol F [PMID 34186270]; bortezomib [PMID 20977926]; cadmium atom [PMID 35301059]; cadmium dichloride [PMID 25596134]; carbamazepine [PMID 25979313]; chelator [PMID 30911355]; chloramphenicol [PMID 21704725]; chloroacetaldehyde [PMID 25596134]; cidofovir anhydrous [PMID 25596134]; cisplatin [PMID 20954859, 21151649, 21704725, 21875941, 25450742, 25596134 and 2 more]; clodronic acid [PMID 25596134]; cyclophosphamide [PMID 21704725]; cyclosporin A [PMID 20106945, 25596134]; deoxynivalenol [PMID 31863870]; dicrotophos [PMID 28302478]; diethanolamine [PMID 21704725]; dimethylarsinous acid [PMID 20886546]; dioxygen [PMID 25596134]; disodium selenite [PMID 24383545]; dorsomorphin [PMID 27188386]; doxorubicin [PMID 21704725, 25529476, 26025680, 30031762]; ethyl methanesulfonate [PMID 23649840].
RRM2B is affected by etoposide [PMID 21704725]; eugenol [PMID 21704725]; formaldehyde [PMID 23649840]; genistein [PMID 18847459]; hydroxyurea [PMID 18647660]; ifosfamide [PMID 25596134]; isobutyraldehyde [PMID 21704725]; lead(0) [PMID 28903495]; methotrexate [PMID 21678067]; methyl methanesulfonate [PMID 21704725, 23649840, 26011545]; methylmercury chloride [PMID 28001369]; ochratoxin A [PMID 30559759]; oxybenzone [PMID 36581016]; ozone [PMID 35430440]; paclitaxel [PMID 21704725]; paracetamol [PMID 22230336, 33387578]; phenylmercury acetate [PMID 26272509, 27188386]; potassium bromate [PMID 30559759]; potassium dichromate [PMID 23718831]; propanal [PMID 26079696]; quercetin [PMID 21632981]; sodium arsenite [PMID 21704725, 29319823]; succimer [PMID 26378955]; sunitinib [PMID 31533062]; testosterone [PMID 33359661].
RRM2B is affected by tunicamycin [PMID 22378314]; valproic acid [PMID 19101580, 25979313]; vorinostat [PMID 27188386]; zebularine [PMID 19010910]; zidovudine [PMID 21704725].
RRM2B is in a complex with G3BP1; KDM8; TP53.